Active growth, growth cessation and dormancy in apical buds of hybrid aspen
Growing in time: exploring the molecular mechanisms of tree growth. Rajesh Kumar Singh, et al. Tree Physiol. 2021 Apr;41(4):657-678. PMC8033248, F5

Regulation of active growth, growth cessation and dormancy in apical buds of hybrid aspen. During long days, FT and GA are produced in leaves and transported to the apex where they activate the LAP1–AIL1 pathway. This regulates active growth by controlling genes involved in the cell cycle. Short days lead to reductions in FT and GA levels in leaves. This blocks the active growth pathway (LAP1–AIL1 pathway), resulting in growth cessation and bud set. Additionally, reduction of LAP1 leads to upregulation of BRC1, which in turn interact with FT protein and antagonize its action, providing an additional control for seasonal growth. A subsequent increase in ABA level suppresses PKL and induces SVL, which establishes dormancy. During dormancy establishment, the plasmodesmata are closed by callose deposition by CALS1 and GA catabolism genes are activated to degrade any active GA remaining in the apex. The pathways shown are based on studies of hybrid aspen but most of the components are known to regulate similar responses in other species of tree.

Text mining of the figure suggests these Homo sapiens genes: ANPEP, HSPA8, TRAF3, TOR1AIP1, PKLR, GIT2, SET
